Organism: Homo sapiens
Category: Metabolite Pathway / Drug Action

Summary
Diflunisal (also known as Dolobid) is a prostaglandin G/H synthase inhibitor that can inhibit prostaglandin G/H synthase 1 and 2 which prevent the production of prostaglandin. Therefore, diflunisal can be used for treating prostaglandin-associated pain, fever, swelling, platelet aggregation and inflammation. Diflunisal can also inhibit the relocation of leukocytes to inflammation site and also the production of the aggregating agent of platelets: thromboxane A2.

Reactions
1. PC(14:0/20:4(5Z,8Z,11Z,14Z)) + Water <=> LysoPC(14:0/0:0) + Arachidonic acid; catalysed by Cytosolic phospholipase A2 beta (PLA2G4B); EC 3.1.1.4; in Cytoplasm
2. Arachidonic acid + Oxygen + NADPH => Water + NADP + 20-Hydroxyeicosatetraenoic acid; catalysed by Leukotriene-B(4) omega-hydroxylase 2 (CYP4F3); in Endoplasmic Reticulum
3. Oxygen + Arachidonic acid => 12(S)-HPETE; catalysed by Arachidonate 12-lipoxygenase, 12S-type (ALOX12); in Cytoplasm
4. 12(S)-HPETE => 12(S)-HETE; spontaneous; in Endoplasmic Reticulum
5. 12(S)-HPETE => 12-KETE; spontaneous; in Endoplasmic Reticulum
6. Oxygen + Arachidonic acid => 15(S)-HPETE; catalysed by Arachidonate 15-lipoxygenase (ALOX15); in Cytoplasm
7. 15(S)-HPETE => 5,6-Epoxytetraene; spontaneous; in Endoplasmic Reticulum
8. 5,6-Epoxytetraene => Leukotriene A4; spontaneous; in Endoplasmic Reticulum
9. Water + Leukotriene A4 => Leukotriene B4; catalysed by Leukotriene A-4 hydrolase (LTA4H); EC 3.3.2.6; in Cytoplasm
10. Oxygen + NADPH + Leukotriene B4 => Water + 20-Hydroxy-leukotriene B4 + NADP; catalysed by Leukotriene-B(4) omega-hydroxylase 1 (CYP4F2); in Endoplasmic Reticulum Membrane
11. 20-Hydroxy-leukotriene B4 => 20-Carboxy-leukotriene B4; spontaneous; in Endoplasmic Reticulum
12. Leukotriene B4 => 12-Keto-leukotriene B4; spontaneous; in Endoplasmic Reticulum Membrane
13. Leukotriene A4 + Glutathione => Leukotriene C4; catalysed by Leukotriene C4 synthase (LTC4S); EC 4.4.1.20; in Endoplasmic Reticulum Membrane
14. Water + Leukotriene C4 => Leukotriene D4 + L-Glutamic acid; catalysed by Gamma-glutamyltranspeptidase 1 (GGT1); in Cytoplasm
15. 15(S)-HPETE + 2 Glutathione => Water + Oxidized glutathione + 15(S)-HETE; catalysed by Glutathione peroxidase 1 (GPX1); EC 1.11.1.9; in Cytoplasm
16. 15(S)-HPETE + Oxygen => Water + 15H-11,12-EETA; catalysed by Cytochrome P450 2C8 (CYP2C8); EC 1.14.14.1; in Endoplasmic Reticulum Membrane
17. Oxygen + 15H-11,12-EETA => Water + 11,12,15-THETA; catalysed by Cytochrome P450 2C8 (CYP2C8); EC 1.14.14.1; in Endoplasmic Reticulum Membrane
18. 15(S)-HPETE + Oxygen => Water + 11H-14,15-EETA; catalysed by Cytochrome P450 2C8 (CYP2C8); EC 1.14.14.1; in Endoplasmic Reticulum Membrane
19. Oxygen + 11H-14,15-EETA => Water + 11,14,15-THETA; catalysed by Cytochrome P450 2C8 (CYP2C8); EC 1.14.14.1; in Endoplasmic Reticulum Membrane
20. Oxygen + Arachidonic acid => 8(S)-HPETE; catalysed by Arachidonate 15-lipoxygenase B (ALOX15B); in Cytoplasm
21. 8(S)-HPETE => 8-HETE; spontaneous; in Endoplasmic Reticulum
22. Arachidonic acid + Oxygen => Water + 20-Hydroxyeicosatetraenoic acid; catalysed by Cytochrome P450 4F8 (CYP4F8) in Endoplasmic Reticulum, Cytochrome P450 2U1 (CYP2U1), Cytochrome P450 4A11 (CYP4A11); EC 1.14.15.3; in Endoplasmic Reticulum Membrane
23. Arachidonic acid => 8-Isoprostane; spontaneous; in Endoplasmic Reticulum
24. 8-Isoprostane => 2,3-Dinor-8iso prostaglandin F1α; spontaneous; in Endoplasmic Reticulum
25. 8-Isoprostane => 2,3-Dinor-8iso prostaglandin F2α; spontaneous; in Endoplasmic Reticulum
26. Oxygen + Arachidonic acid => Water + 5,6-Epoxy-8,11,14-eicosatrienoic acid; catalysed by Cytochrome P450 2B6 (CYP2B6); EC 1.14.13.-; in Endoplasmic Reticulum Membrane
27. Water + 5,6-Epoxy-8,11,14-eicosatrienoic acid => 5,6-DHET; catalysed by Epoxide hydratase 2 (EPHX2); in Cytoplasm
28. Oxygen + Arachidonic acid => Water + 8,9-Epoxyeicosatrienoic acid; catalysed by Cytochrome P450 2B6 (CYP2B6); EC 1.14.13.-; in Endoplasmic Reticulum Membrane
29. Water + 8,9-Epoxyeicosatrienoic acid => 8,9-DiHETrE; catalysed by Epoxide hydratase 2 (EPHX2); in Cytoplasm
30. Oxygen + Arachidonic acid => Water + 5-HPETE; catalysed by Arachidonate 5-lipoxygenase (ALOX5); EC 1.13.11.34; in Cytoplasm
31. 5-HPETE + 2 Glutathione => 5-HETE + Water + Oxidized glutathione; catalysed by Glutathione peroxidase 1 (GPX1); EC 1.11.1.9; in Cytoplasm
32. 5-HETE => 5-KETE; spontaneous; in Endoplasmic Reticulum
33. Oxygen + 5-HPETE => Water + Leukotriene A4; catalysed by Arachidonate 5-lipoxygenase (ALOX5); EC 1.13.11.34; in Cytoplasm
34. Oxygen + Arachidonic acid => 19(S)-HETE + Water; catalysed by Cytochrome P450 2U1 (CYP2U1), Cytochrome P450 2J2 (CYP2J2), Cytochrome P450 2E1 (CYP2E1); in Endoplasmic Reticulum Membrane
35. Oxygen + Arachidonic acid => 12(R)-HPETE; catalysed by Arachidonate 12-lipoxygenase, 12R-type (ALOX12B); EC 1.13.11.-; in Endoplasmic Reticulum Membrane
36. 12(R)-HPETE => 12(R)-HETE; spontaneous; in Endoplasmic Reticulum
37. Oxygen + Arachidonic acid => Water + 11,12-Epoxyeicosatrienoic acid; catalysed by Cytochrome P450 2B6 (CYP2B6); EC 1.14.13.-; in Endoplasmic Reticulum Membrane
38. 11,12-Epoxyeicosatrienoic acid + Water => 11,12-DiHETrE; catalysed by Epoxide hydratase 2 (EPHX2); in Cytoplasm
39. Oxygen + Arachidonic acid => Water + 16(R)-HETE; catalysed by Cytochrome P450 2C8 (CYP2C8); EC 1.14.14.1; in Endoplasmic Reticulum Membrane
40. Oxygen + Arachidonic acid => Water + 14,15-Epoxy-5,8,11-eicosatrienoic acid; catalysed by Cytochrome P450 2B6 (CYP2B6); EC 1.14.13.-; in Endoplasmic Reticulum Membrane
41. 14,15-Epoxy-5,8,11-eicosatrienoic acid + Water => 14,15-DiHETrE; catalysed by Epoxide hydratase 2 (EPHX2); in Cytoplasm
42. 2 Oxygen + Arachidonic acid => Prostaglandin G2; catalysed by Prostaglandin G/H synthase 2 (PTGS2), Prostaglandin G/H synthase 1 (PTGS1); EC 1.14.99.1; in Endoplasmic Reticulum Membrane
43. Prostaglandin G2 => Water + Prostaglandin H2; catalysed by Prostaglandin G/H synthase 2 (PTGS2), Prostaglandin G/H synthase 1 (PTGS1); EC 1.14.99.1; in Endoplasmic Reticulum Membrane
44. Prostaglandin H2 => Thromboxane A2; catalysed by Thromboxane-A synthase (TBXAS1); EC 5.3.99.5; in Endoplasmic Reticulum Membrane
45. Thromboxane A2 => Thromboxane B2; spontaneous; in Endoplasmic Reticulum
46. Thromboxane B2 => 11-Dehydro-thromboxane B2; spontaneous; in Endoplasmic Reticulum
47. Prostaglandin H2 => Prostaglandin I2; catalysed by Prostacyclin synthase (PTGIS); EC 5.3.99.4; in Endoplasmic Reticulum Membrane
48. Prostaglandin I2 => 6-Keto-prostaglandin F1a; spontaneous; in Endoplasmic Reticulum
49. 6-Keto-prostaglandin F1a => 6-Ketoprostaglandin E1; spontaneous; in Endoplasmic Reticulum
50. Prostaglandin H2 => Prostaglandin E2; catalysed by Prostaglandin E synthase (PTGES); EC 5.3.99.3; in Endoplasmic Reticulum Membrane
51. Prostaglandin E2 + NADPH => Prostaglandin F2a + NADP; catalysed by Carbonyl reductase [NADPH] 1 (CBR1); in Cytoplasm
52. Prostaglandin E2 => Prostaglandin A2; spontaneous; in Endoplasmic Reticulum
53. Prostaglandin A2 => Prostaglandin-c2; spontaneous; in Endoplasmic Reticulum
54. Prostaglandin-c2 => Prostaglandin B2; spontaneous; in Endoplasmic Reticulum
55. Prostaglandin H2 => Prostaglandin D2; catalysed by Prostaglandin-H2 D-isomerase (PTGDS); EC 5.3.99.2; in Cytoplasm
56. Prostaglandin D2 => Prostaglandin J2; spontaneous; in Endoplasmic Reticulum
57. Prostaglandin J2 => δ-12-Prostaglandin J2; spontaneous; in Endoplasmic Reticulum
58. δ-12-Prostaglandin J2 => 15-Deoxy-d-12,14-PGJ2; spontaneous; in Endoplasmic Reticulum
59. Prostaglandin D2 + NADPH => 11-Epi-PGF2a + NADP; catalysed by Aldo-keto reductase family 1 member C3 (AKR1C3); in Cytoplasm
60. Prostaglandin H2 => Prostaglandin F2a; catalysed by Prostamide/prostaglandin F synthase (PRXL2B); EC 1.11.1.20; in Cytoplasm

Regulation
Inhibition (-): Diflunisal [Endoplasmic Reticulum]; Diflunisal inhibition of Prostaglandin G/H synthase 1; Prostaglandin G/H synthase 1 (PTGS1) [Endoplasmic Reticulum]
Inhibition (-): Prostaglandin G/H synthase 2 (PTGS2) [Endoplasmic Reticulum]; Diflunisal [Endoplasmic Reticulum]; Diflunisal inhibition of Prostaglandin G/H synthase 2

Linked pathways
Diflunisal inhibition of Prostaglandin G/H synthase 1; Diflunisal inhibition of Prostaglandin G/H synthase 2

Proteins
Cytochrome P450 4A11 (CYP4A11, Q02928); Aldo-keto reductase family 1 member C3 (AKR1C3, P42330); Leukotriene C4 synthase (LTC4S, Q16873); Glutathione peroxidase 1 (GPX1, P07203); Cytochrome P450 2U1 (CYP2U1, Q7Z449); Cytochrome P450 2E1 (CYP2E1, P05181); Cytochrome P450 2B6 (CYP2B6, P20813); Cytochrome P450 4F8 (CYP4F8, P98187); Cytochrome P450 2J2 (CYP2J2, P51589); Cytochrome P450 2C8 (CYP2C8, P10632); Prostaglandin-H2 D-isomerase (PTGDS, P41222); Thromboxane-A synthase (TBXAS1, P24557); Prostaglandin E synthase (PTGES, O14684); Carbonyl reductase [NADPH] 1 (CBR1, P16152); Cytosolic phospholipase A2 beta (PLA2G4B, P0C869); Prostacyclin synthase (PTGIS, Q16647); Bifunctional epoxide hydrolase 2 (EPHX2, P34913); Gamma-glutamyltranspeptidase 1 (GGT1, P19440); Leukotriene-B(4) omega-hydroxylase 2 (CYP4F3, Q08477); Leukotriene-B(4) omega-hydroxylase 1 (CYP4F2, P78329); Leukotriene A-4 hydrolase (LTA4H, P09960); Prostamide/prostaglandin F synthase (PRXL2B, Q8TBF2); Arachidonate 15-lipoxygenase (ALOX15, P16050); Arachidonate 12-lipoxygenase, 12S-type (ALOX12, P18054); Arachidonate 15-lipoxygenase B (ALOX15B, O15296); Prostaglandin G/H synthase 1 (PTGS1, P23219); Prostaglandin G/H synthase 2 (PTGS2, P35354); Arachidonate 5-lipoxygenase (ALOX5, P09917); Arachidonate 12-lipoxygenase, 12R-type (ALOX12B, O75342)

Metabolites
11,12,15-THETA; 11,12-DiHETrE; 11,12-Epoxyeicosatrienoic acid; 11,14,15-THETA; 11-Dehydro-thromboxane B2; 11-Epi-PGF2a; 11H-14,15-EETA; 12(R)-HETE; 12(R)-HPETE; 12(S)-HETE; 12(S)-HPETE; 12-KETE; 12-Keto-leukotriene B4; 14,15-DiHETrE; 14,15-Epoxy-5,8,11-eicosatrienoic acid; 15(S)-HETE; 15(S)-HPETE; 15-Deoxy-d-12,14-PGJ2; 15H-11,12-EETA; 16(R)-HETE; 19(S)-HETE; 2,3-Dinor-8iso prostaglandin F1α; 2,3-Dinor-8iso prostaglandin F2α; 20-Carboxy-leukotriene B4; 20-Hydroxy-leukotriene B4; 20-Hydroxyeicosatetraenoic acid; 5,6-DHET; 5,6-Epoxy-8,11,14-eicosatrienoic acid; 5,6-Epoxytetraene; 5-HETE; 5-HPETE; 5-KETE; 6-Keto-prostaglandin F1a; 6-Ketoprostaglandin E1; 8(S)-HPETE; 8,9-DiHETrE; 8,9-Epoxyeicosatrienoic acid; 8-HETE; 8-Isoprostane; Arachidonic acid; Diflunisal; Glutathione; L-Glutamic acid; Leukotriene A4; Leukotriene B4; Leukotriene C4; Leukotriene D4; LysoPC(14:0/0:0); NADP; NADPH; Oxidized glutathione; Oxygen; PC(14:0/20:4(5Z,8Z,11Z,14Z)); Prostaglandin A2; Prostaglandin B2; Prostaglandin D2; Prostaglandin E2; Prostaglandin F2a; Prostaglandin G2; Prostaglandin H2; Prostaglandin I2; Prostaglandin J2; Prostaglandin-c2; Thromboxane A2; Thromboxane B2; Water; δ-12-Prostaglandin J2

References
PMID 328036, PMID 406909, PMID 29112309, PMID 311303, PMID 2512924, PMID 1907252, PMID 1734857, PMID 8181472, PMID 8473346, PMID 1380156, PMID 10492403, PMID 10860554, PMID 10833273, PMID 3654641, PMID 2821541, PMID 7628486, PMID 8052639, PMID 7937884, PMID 8626689, PMID 2904146, PMID 2907498, PMID 2563599, PMID 10220143

Pathway: Diflunisal Action Pathway (SMP0000289, PW000265)